LAMP2 (Homo sapiens): relations recorded in Comparative Toxicogenomics Database
This database curates links between chemicals and genes. Its gene-to-gene pairs are inferred by rule, often only because both genes are linked to the same chemical, so the cited papers may not show a direct effect.

LAMP2 has its expression controlled by ESR2 [PMID 20884965]; FGF2 [PMID 37664457]; HSP90AA1 [PMID 35487446]; LRRK2; NOG [PMID 27188386]; PARK7 [PMID 29649621].
LAMP2 has its state changed by OGA.
LAMP2 is affected by 1-chloro-2,4-dinitrobenzene; 3,4-methylenedioxymethamphetamine [PMID 32186374]; 3-methyladenine [PMID 31226464]; Bisphenol B [PMID 34186270]; Copper [PMID 20971185]; Didecyldimethylammonium [PMID 32763356]; Glucose [PMID 21392095]; N(alpha)-methyl-L-tryptophan [PMID 31054353]; N,N,N',N'-tetrakis(2-pyridylmethyl)ethylenediamine [PMID 12888634]; N-methyl-4-phenylpyridinium [PMID 25017139]; Nicotine [PMID 33010382]; aflatoxin B1 [PMID 27153756]; all-trans-retinoic acid [PMID 16140955, 16249480, 21934132, 33167477]; aloxistatin [PMID 32186374]; aristolochic acid A [PMID 33212167]; arsenite(3-) [PMID 31781319]; atrazine [PMID 18585445, 22378314, 25929836]; beauvericin [PMID 32407736]; benzo[a]pyrene [PMID 22228805, 27901495, 34332006, 35487446, 37390851]; benzo[a]pyrene diol epoxide I [PMID 20018196]; bicalutamide [PMID 16631469]; bilirubin IXalpha [PMID 20196124]; bisphenol A [PMID 31601247, 34186270, 34186417, 37664457]; bisphenol F [PMID 34186270]; butanal [PMID 26079696].
LAMP2 is affected by chloroquine [PMID 30821613]; cobalt dichloride [PMID 19376846]; dicrotophos [PMID 28302478]; dioxygen [PMID 21392095]; diuron [PMID 35967413]; dorsomorphin [PMID 27188386]; doxorubicin [PMID 31226464, 34296331]; enniatin [PMID 32407736]; entinostat [PMID 26272509, 27188386]; enzyme inhibitor [PMID 23301498]; ethanol [PMID 29432896]; fulvestrant [PMID 31601247]; genistein [PMID 20884965]; iron molecular entity [PMID 28483490]; ivermectin [PMID 32959892]; lead(0) [PMID 28903495]; mercury dibromide [PMID 26272509, 27188386]; methylisothiazolinone [PMID 29110394]; methylmercury chloride [PMID 23179753, 26272509, 27188386]; ozone [PMID 35430440]; panobinostat [PMID 26272509, 27188386]; paracetamol [PMID 22230336]; pepstatin A [PMID 32186374]; phenylmercury acetate [PMID 26272509, 27188386]; pyrroloquinoline quinone [PMID 31226464].
LAMP2 is affected by quizartinib [PMID 30821613]; rigosertib [PMID 22351695]; rotenone; sarin [PMID 19522546]; sodium arsenite [PMID 20816728]; sulforaphane [PMID 29950142]; sunitinib [PMID 31533062]; thiophenes [PMID 16140955]; trichostatin A [PMID 24935251, 26272509, 27188386]; trifloxystrobin [PMID 27853101]; uranium atom [PMID 15672453]; valproic acid [PMID 23179753, 24383497, 26272509, 27188386, 28001369]; zinc oxide [PMID 29289694].